MSH3 (Homo sapiens): relations recorded in Comparative Toxicogenomics Database
Pathway Commons computed the links between genes from records about chemicals. Many just mean that two genes share a chemical or a treatment in the cited papers.

MSH3 changes the state of H2AX [PMID 21285347].
MSH3 controls consumption of Lasiocarpine [PMID 21285347]; aflatoxin B1 [PMID 21285347].
MSH3 controls expression of TP53BP1 [PMID 21285347].
MSH3 has its expression controlled by INS [PMID 28628672]; TP53 [PMID 36634904].
MSH3 is affected by 2,3,7,8-tetrachlorodibenzodioxine [PMID 11007951, 16962184]; 3-isobutyl-1-methyl-7H-xanthine [PMID 28628672]; 4,4'-sulfonyldiphenol [PMID 28628672]; Resveratrol [PMID 23557933]; aflatoxin B1 [PMID 27153756]; aristolochic acid A [PMID 33212167]; benzo[a]pyrene [PMID 20064835, 20106945, 21632981]; bisphenol A [PMID 33376534]; butan-1-ol [PMID 29432896]; carcinogenic agent [PMID 22269147]; chloropicrin [PMID 26352163]; copper(II) sulfate [PMID 19549813]; coumestrol [PMID 19167446]; cycloheximide [PMID 11007951]; cyclosporin A [PMID 20106945]; cylindrospermopsin [PMID 23726867]; dexamethasone [PMID 28628672]; doxorubicin [PMID 29803840]; fenbuconazole [PMID 15942997]; gold molecular entity [PMID 34973136]; indometacin [PMID 28628672]; isobutanol [PMID 29432896]; mutagen [PMID 22269147]; myristicin [PMID 24792648]; potassium chromate [PMID 22714537].
MSH3 is affected by valproic acid [PMID 29154799]; vandetanib [PMID 16052530]; zoledronic acid [PMID 20977926].